FGFR3c ligand binding and activation

Organism: Homo sapiens
Source: Reactome R-HSA-190372; GO: fibroblast growth factor receptor signaling pathway (GO:0008543)

Part of: FGFR3 ligand binding and activation

This pathway depicts the binding of an experimentally-verified range of ligands to FGFR3c. While binding affinities may vary considerably within this set, the ligands listed have been established to bring about receptor activation at their reported physiological concentrations.
References, PMID: 16597617

Steps in order:

Reaction 1: GALNT3 transfers GalNAc to FGF23
Fibroblast growth factor 23 (FGF23, aka phosphatonin) is a regulator of phosphate homeostasis and vitamin D metabolism. Its effects are thought to be mediated via the FGFR3c receptor. Glycosylation is necessary for FGF23 secretion from the cell and that is mediated by polypeptide N-acetylgalactosaminyltransferase 3 (GALNT3), which transfers an N-acetylgalactosaminyl (GalNAc) moiety from a high energy donor to threonine 178 on FGF23 (Kato et al. 2006). Competition between proprotein convertase cleavage and O-glycosylation determines the level of secreted active FGF23.
Reaction: FGF23(25-251) + UDP-GalNAc → GalNAc-T178-FGF23(25-251) + UDP
Compartment: Golgi lumen
Catalysed by: GALNT3 [Golgi membrane], polypeptide N-acetylgalactosaminyltransferase activity (EC 2.4.1.41)
Where:
  UDP-GalNAc = UDP-N-acetyl-D-galactosamine(2-)
  GalNAc-T178-FGF23(25-251): with O-(N-acetylamino)galactosyl-L-threonine at 178
References, PMID: 16638743
Followed by: step 2

Reaction 2: GalNAc-T178-FGF23(25-251) translocates from Golgi lumen to extracellular region
Once fibroblast growth factor 23 (FGF23, aka phosphatonin) is glycosylated by GALNT3, it is secreted from the cell (Kato et al. 2006).
Reaction: GalNAc-T178-FGF23(25-251) [Golgi lumen] → GalNAc-T178-FGF23(25-251) [extracellular region]
References, PMID: 16638743
Followed by: step 3

Reaction 3: FGFR3c binds to FGF
In this reaction, FGF receptor in the plasma membrane binds an associating extracellular ligand, a requisite step for subsequent activation. The resulting complex consists of dimerized receptor, two ligand molecules, and heparan sulfate. Also, TGFBR3 (beta-glycan) facilitates the binding of FGF2 with its receptor FGFR1 by binding with FGF2 itself and bringing more ligands into receptor proximity (Andres et al. 1992, Knelson et al. 2013).
Reaction: 2 FGFR3c-binding FGFs [extracellular region] + 2 FGFR3c [plasma membrane] + HS [extracellular region] → FGFR3c homodimer bound to FGF [plasma membrane]
Positive regulators: HS [extracellular region]
Where:
  FGFR3c-binding FGFs = any of FGF1, FGF2(143-288), FGF4, FGF5-1, FGF8-1, FGF9, FGF16, FGF17-1, FGF18, FGF20, GalNAc-T178-FGF23(25-251)
  HS = heparan sulfate
  FGFR3c homodimer bound to FGF = complex of 2 FGFR3c-binding FGFs, HS, FGFR3c homodimer
  FGFR3c homodimer = complex of 2 FGFR3c
References, PMID: 15863029, 24216509, 16597617, 1556106
Follows, from another pathway: Expression of FGF2 (in POU5F1 (OCT4), SOX2, NANOG activate genes related to proliferation)
Followed by: step 4

Reaction 4: Autocatalytic phosphorylation of FGFR3c
The intrinsic protein tyrosine kinase activity of activated FGF receptor 3 catalyzes multiple phosphorylation events, creating a number of binding sites on its cytoplasmic tail for membrane bound docking proteins to gather intracellular signaling mediators. Based on sequence alignment, FGFR3 contains 6 of the 8 cytoplasmic tyrosine residues identified in FGFR1. Mutagenesis studies highlight the importance of tyrosine residue 724 in signaling mediated by FGFR3, including transformation, PPTN11/SHP2 phosphorylation, and activation of MAPK, PI3K and STAT pathways. These studies also identified a role for the PLCG1-binding tyrosine residue, Y760, in STAT activation, and a potential role for tyrosine 770 as a negative regulator of FGFR3 signaling.
Reaction: FGFR3c homodimer bound to FGF [plasma membrane] + 12 ATP [cytosol] → 12 ADP [cytosol] + Activated FGFR3c homodimer [plasma membrane]
Catalysed by: FGFR3c homodimer bound to FGF [plasma membrane], protein tyrosine kinase activity (EC 2.7.10.2)
Where:
  Activated FGFR3c homodimer = complex of 2 FGFR3c-binding FGFs, HS, 2 p-6Y-FGFR3c
  p-6Y-FGFR3c: with O4'-phospho-L-tyrosine at 577, O4'-phospho-L-tyrosine at 647, O4'-phospho-L-tyrosine at 648, O4'-phospho-L-tyrosine at 724, O4'-phospho-L-tyrosine at 760, O4'-phospho-L-tyrosine at 770
References, PMID: 8622701, 1379698, 1656221, 11294897
Leads on, in another pathway, to: Activated FGFR3 binds FRS3 (in FRS-mediated FGFR3 signaling); Activated FGFR3 binds FRS2 (in FRS-mediated FGFR3 signaling); Activated FGFR3 binds SHC1 (in SHC-mediated cascade:FGFR3); Activated FGFR3 binds PLCG1 (in Phospholipase C-mediated cascade; FGFR3)

Members (13): FGF1, FGF16, FGF17, FGF18, FGF2, FGF20, FGF23, FGF4, FGF5, FGF8, FGF9, FGFR3, GALNT3